Target: ZC2HC1A
Organism: Homo sapiens
Identifier: Q96GY0
Protein name: Zinc finger C2HC domain-containing protein 1A

Regulation collected from pathway and interaction resources:
- ESR1 (Estrogen receptor) regulates transcription of ZC2HC1A [HTRIdb; PMID 18414489]
- Binding partners, no direction known: CASTOR1 [HINT, HuRI, IntAct; PMID 33961781, 25416956, 32296183]

Intercellular roles and location: intracellular